BioModels BIOMD0000000868, file MA-p52.xml: NIK-dependent p100 processing into p52, Mass Action, SBML 2v4

Organism: Homo sapiens

This model represents NIK-dependent p100 processing into p52 with mass action kinetics. While this model shows identical dose-response to the Michaelis-Menten representation, when IkBd degradation is included the dose-response is no longer monotonic in mass action models due to substrate complex competition.

Compartments: compartment (size 1)

Species
- p100t: initial 2.5; fixed; Ensembl ENSG00000077150
- p100: initial 0; UniProt Q00653 NFKB2
- p52: initial 0; UniProt Q00653 NFKB2
- NIK: initial 10; UniProt Q99558 MAP3K14
- p100:NIK: symbol p100_NIK; initial 0; UniProt Q99558 MAP3K14; UniProt Q00653 NFKB2

Reactions
1. p100 mRNA Expressions: p100t => p100
   rate = compartment * k1 * p100t
   with k1 = 0.2
2. p100 processing: p100:NIK => p52 + NIK
   rate = compartment * k1 * p100_NIK
   with k1 = 0.05
3. p52 degradation: p52 => (nothing)
   rate = compartment * k1 * p52
   with k1 = 0.00038
4. p100 degradation: p100 => (nothing)
   rate = compartment * k1 * p100
   with k1 = 0.00038
5. p100 NIK binding: p100 + NIK <=> p100:NIK
   rate = compartment * (k1 * p100 * NIK - k2 * p100_NIK)
   with k1 = 0.005, k2 = 0.00024